Reaction catalysed:
- (R)-2-hydroxy-4-methylpentanoyl-CoA = 4-methylpent-2-enoyl-CoA + H2O
Rhea reactions: (R)-2-hydroxy-4-methylpentanoyl-CoA = 4-methylpent-2-enoyl-CoA + H2O (RHEA:46924)
Cofactors recorded on its proteins: [4Fe-4S] cluster (2)

Swiss-Prot proteins (2 in 1 organisms):
- Clostridioides difficile (Peptoclostridium difficile): hadB (Q5U924), hadC (Q5U923)

This is EC 4.2.1.157, (R)-2-hydroxyisocaproyl-CoA dehydratase.
Other names: 2-hydroxyisocaproyl-CoA dehydratase
Class: Lyases (EC 4.-.-.-) > Carbon-oxygen lyases (EC 4.2.-.-) > Hydro-lyases (EC 4.2.1.-)
Comments:
- The enzyme, isolated from the bacterium Peptoclostridium difficile, is involved in the reductive branch of L-leucine fermentation.
- It catalyzes an alpha/beta-dehydration, which depends on the reductive formation of ketyl radicals on the substrate generated by injection of a single electron from the ATP-dependent activator protein HadI.
